Reaction: an acyl phosphate (MNXM1999) + H2O (WATER) = Carboxylic acid (MNXM739620) + phosphate (MNXM9)
Not balanced or not checked.
Compounds:
- an acyl phosphate (MNXM1999; chebi:59918), CO5P*, charge -2, SMILES [*]C(=O)OP(=O)([O-])[O-]
- H2O (WATER; mnx:WATER), H2O, charge 0, SMILES [H]O[H]
- Carboxylic acid (MNXM739620; seedM:cpd00049), CHO2*, charge 0, SMILES [*]C(=O)O[H]
- phosphate (MNXM9; chebi:43474), HO4P, charge -2, SMILES [H]OP(=O)([O-])[O-]

The same reaction in each source database:
- ModelSEED: H2O + Acyl phosphate = Phosphate + Carboxylic acid + H+

Names: Acyl phosphate phosphohydrolase; R00539; acylphosphatase
EC numbers: 3.6.1.7 (acylphosphatase)
Source identifiers: ModelSEED rxn05854
MetaNetX MNXR146950
